zinc-binding alcohol dehydrogenase/oxidoreductase
KEGG ortholog K13955
Symbol: yogA

## Functional classification
KEGG Orthology (KO) > Not Included in Pathway or Brite > Unclassified: metabolism > Energy metabolism

## Genes in model organisms
Bacillus subtilis subsp. subtilis 168: yogA

## Cross-references
COG: COG0604
